Regulon: HexR regulon
Organism: Moritella sp. PE36
Source: RegPrecise 3
Regulator type: Transcription factor
Regulation mode: repressor (activator)
Size: 12 genes in 7 operons
Method: comparative genomics reconstruction; positions are relative to the first gene's start codon
Biological process: Central carbohydrate metabolism
Effector: 2-keto-3-deoxy-6-phosphogluconate
Regulator family: RpiR
Regulator locus tag: PE36_04663
Regulog: HexR - Psychromonadaceae/Aeromonadales

Regulated operons:
Operon ptsH-ptsI-crr
  Site: TTGTAATTAAACTACAA at -201 (score 5.5)
  ptsH (PE36_18600): Phosphocarrier protein of PTS system
  ptsI (PE36_18605): Phosphoenolpyruvate-protein phosphotransferase of PTS system (EC 2.7.3.9)
  crr (PE36_18610): PTS system, glucose-specific IIA component (EC 2.7.1.69)
Operon gltB-gltD
  Site: TTGTAGTTTATTGACCA at -247 (score 4)
  gltB (PE36_04848): Glutamate synthase [NADPH] large chain (EC 1.4.1.13)
  gltD (PE36_04853): Glutamate synthase [NADPH] small chain (EC 1.4.1.13)
Operon focA-pflB-pflA
  Site: ACGTAACTTAATTACAG at -156 (score 4.6)
  focA (PE36_18484): Formate efflux transporter (TC 2.A.44 family)
  pflB (PE36_18489): Pyruvate formate-lyase (EC 2.3.1.54)
  pflA (PE36_18494): Pyruvate formate-lyase activating enzyme (EC 1.97.1.4)
Operon hexR
  Site: CCGTAATAAAGTCACAA at -195 (score 4.2)
  hexR (PE36_04653): Central carbohydrate metabolism transcription regulator HexR, RpiR family
Operon ppc
  Site: TTGTAGTAAAATTACAC at -142 (score 4.8)
  ppc (PE36_14831): Phosphoenolpyruvate carboxylase (EC 4.1.1.31)
Operon adhE
  Sites: TTGAAATAAAATTACAA at -207 (score 5.1); ACGTAATATTACTACAA at -135 (score 4.6)
  adhE (PE36_02809): Alcohol dehydrogenase (EC 1.1.1.1)
Operon tpiA
  Site: ATGTAGTTTTATTACCA at -175 (score 4.7)
  tpiA (PE36_07906): Triosephosphate isomerase (EC 5.3.1.1)
